Tiludronate Drug Metabolism Pathway (SMP0145347, PW147015)

Organism: Homo sapiens
Category: Metabolic

Compounds and other labels in the diagram
Tiludronate